Pathway figure: A schematic illustration showed that lung tumor cell-derived exosomes could educate naïve MSCs into a new kind of pro-inflammatory MSCs (P-MSCs) by activating TLR2/NFKB signaling through exosomal surface HSP70
Paper: Lung tumor exosomes induce a pro-inflammatory phenotype in mesenchymal stem cells via NFκB-TLR signaling pathway. Xiaoxia Li, et al. J Hematol Oncol. 2016;9:42. PMC4836087, F7
Text mining of the figure suggests these Homo sapiens genes: CXCL8, TLR2, CCL2, NFKB1, IL6

Caption: A schematic illustration showed that lung tumor cell-derived exosomes could educate naïve MSCs into a new kind of pro-inflammatory MSCs (P-MSCs) by activating TLR2/NF-κB signaling through exosomal surface HSP70
